bmp16 (ZFIN:ZDB-GENE-100115-1)
GO-CAM causal activity model. Organism: Danio rerio.

Annotated activities:
- bmp16 acts causally upstream of or within positive regulation of BMP signaling pathway [PMID 26341094]